ZDB-PUB-160420-11
Organism: Danio rerio
Type: Gene Ontology causal activity model

Activities:
1. activity of b3gat1a [mutant phenotype: PMID 27086029]
   is causally upstream of or within axon regeneration [mutant phenotype: PMID 27086029]
Other statements:
- axon regeneration
- b3gat1a
- molecular_function

Gene products: b3gat1a